Thiourea
Anguilla anguilla, Comparative Toxicogenomics Database, MeSH D013890

Thiourea results in increased expression of mRNA:
- CGA, TSHB (PMID 9356215)
